Anaplerotic Reactions in Shigella flexneri 2a str. 301
Subsystem of iSF_1195, a genome-scale metabolic model of Shigella flexneri 2a str. 301. It holds 8 reactions and 9 genes.

1. Isocitrate lyase (ICL), EC 4.1.3.1
   Isocitrate → Glyoxylate + Succinate  (cytosol)
   Genes: aceA

2. Malate synthase (MALS), EC 2.3.3.9
   Acetyl-CoA + Glyoxylate + H2O → CoA + H+ + L-Malate  (cytosol)
   Genes: glcB

3. Malic enzyme (NAD) (ME1), EC 1.1.1.38, 1.1.1.39
   L-Malate + NAD+ → CO2 + NADH + Pyruvate  (cytosol)
   Genes: sfcA

4. Malic enzyme (NADP) (ME2), EC 1.1.1.40
   L-Malate + NADP+ → CO2 + NADPH + Pyruvate  (cytosol)
   Genes: SF2505

5. Inorganic diphosphatase (PPA), EC 3.6.1.1
   H2O + Diphosphate → H+ + 2 Phosphate  (cytosol)
   Genes: surE or ppa or ppx

6. Inorganic triphosphatase (PPA2), EC 3.6.1.25
   H2O + Inorganic triphosphate → H+ + Phosphate + Diphosphate  (cytosol)
   Genes: ppx or surE

7. Phosphoenolpyruvate carboxylase (PPC), EC 4.1.1.31
   CO2 + H2O + Phosphoenolpyruvate → H+ + Oxaloacetate + Phosphate  (cytosol)
   Genes: ppc

8. Phosphoenolpyruvate carboxykinase (PPCK), EC 4.1.1.49
   ATP + Oxaloacetate → ADP + CO2 + Phosphoenolpyruvate  (cytosol)
   Genes: pckA